MNXR123248: RXN0-5309.c

Reaction: ubiquinone-8 + 2 e(-) = ubiquinol-8
Not balanced or not checked.
Compounds:
- ubiquinone-8 (MNXM1368798; chebi:61683), C49H74O4, charge 0, SMILES COC1=C(OC)C(=O)C(C/C=C(\C)CC/C=C(\C)CC/C=C(\C)CC/C=C(\C)CC/C=C(\C)CC/C=C(\C)CC/C=C(\C)CCC=C(C)C)=C(C)C1=O
- e(-) (MNXM861; chebi:10545)
- ubiquinol-8 (MNXM191; chebi:61682), C49H76O4, charge 0, SMILES COC1=C(O)C(C)=C(C/C=C(\C)CC/C=C(\C)CC/C=C(\C)CC/C=C(\C)CC/C=C(\C)CC/C=C(\C)CC/C=C(\C)CCC=C(C)C)C(O)=C1OC

The same reaction in each source database:
- MetaCyc RXN0-5309: ubiquinone-8 + 2 H+ + 2 E- => ubiquinol-8
- ModelSEED rxn26308 (RXN0-5309.c): 2 H+ + 2 e- + Ubiquinone-8 = Ubiquinol-8
